# MntR regulon

Organism: Escherichia coli str. K-12 substr. MG1655
Source: RegPrecise 3
Regulator type: Transcription factor
Regulation mode: repressor
Size: 5 genes in 4 operons
Method: comparative genomics reconstruction; positions are relative to the first gene's start codon

Regulated operons:
Operon mntH
  Site: AAACATAGCAAAGGCTATGTTT at -34 (score 6.9)
  mntH (b2392): Manganese transporter, NRAMP family
Operon mntR-ybiR
  Site: AGATATAGCACAGGCTATATTA at -129 (score 6.9)
  mntR (b0817): Manganese homeostasis transcriptional regulator MntR, DtxR family
  ybiR (b0818): Predicted divalent ion symporter, PF03600
Operon mntP
  Sites: GAATTTAGCCAAAGCTATGTTT at -423 (score 5.3); AGACATAGCTTAGGCTATATTA at -383 (score 6.2)
  mntP (b1821): Manganese efflux pump
Operon dps
  Site: ACACATAGCCGGTGCTATACTT at -67 (score 5.3)
  dps (b0812): Iron-binding ferritin-like antioxidant protein / Ferroxidase (EC 1.16.3.1)

Biological process: Manganese homeostasis
Effector: Manganese ion, (Mn2+)
Regulator family: DtxR
Regulator locus tag: b0817
Regulog: MntR - Enterobacteriales
